Causal activity model. Organism: Drosophila melanogaster.

1. acetyl-CoA C-acyltransferase activity, enabled by Mtpbeta [GO_REF:0000024]
   occurs in: mitochondrion [PMID 19317464]
   output: (3E,5Z)-dienoyl-CoA(4-) (located in mitochondrion) [GO_REF:0000024]
   part of: fatty acid beta-oxidation [PMID 22342726]
2. delta(3,5)-delta(2,4)-dienoyl-CoA isomerase activity, enabled by CG9577 [GO_REF:0000024]
   (3E,5Z)-dienoyl-CoA(4-) (located in mitochondrion) => 6-saturated-trans,trans-2,4-dienoyl-CoA(4-) (located in mitochondrion) [GO_REF:0000024]
   occurs in: mitochondrion [GO_REF:0000024]
   part of: fatty acid beta-oxidation [PMID 22758915]
3. 2,4-dienoyl-CoA reductase (NADPH) activity, enabled by protein [GO_REF:0000024]
   6-saturated-trans,trans-2,4-dienoyl-CoA(4-) (located in mitochondrion) => cis-3-enoyl-CoA(4-) (located in mitochondrion) [GO_REF:0000024]
   occurs in: mitochondrion [GO_REF:0000036]
   part of: fatty acid beta-oxidation [GO_REF:0000024]
4. delta(3)-delta(2)-enoyl-CoA isomerase activity, enabled by CG4594 [GO_REF:0000024]
   cis-3-enoyl-CoA(4-) (located in mitochondrion) => 4-saturated trans-2-enoyl-CoA(4-) (located in mitochondrion) [GO_REF:0000024]
   occurs in: mitochondrion [GO_REF:0000024]
   part of: fatty acid beta-oxidation [GO_REF:0000024]
5. delta(3)-delta(2)-enoyl-CoA isomerase activity, enabled by CG4598 [GO_REF:0000024]
   cis-3-enoyl-CoA(4-) (located in mitochondrion) => 4-saturated trans-2-enoyl-CoA(4-) (located in mitochondrion) [GO_REF:0000024]
   occurs in: mitochondrion [PMID 19317464]
   part of: fatty acid beta-oxidation [GO_REF:0000024]
6. enoyl-CoA hydratase activity, enabled by Echs1 [GO_REF:0000024]
   input: 4-saturated trans-2-enoyl-CoA(4-) (located in mitochondrion) [GO_REF:0000024]
   occurs in: mitochondrion [PMID 40056416]
   part of: fatty acid beta-oxidation [GO_REF:0000024]
7. enoyl-CoA hydratase activity, enabled by Mtpalpha [GO_REF:0000024]
   input: 4-saturated trans-2-enoyl-CoA(4-) (located in mitochondrion) [GO_REF:0000024]
   occurs in: mitochondrion [PMID 16212416]
   part of: fatty acid beta-oxidation [PMID 22342726]

Gene products: CG4594, CG4598, CG9577, Echs1, Mtpalpha, Mtpbeta

Model: Polyunsaturated fatty acid beta-oxidation (dienoyl-CoA isomerase, reductase, enoyl-CoA isomerase steps) (mitochondria) (Dmel)
CG4592 is a paralog of CG4598 and CG4594. As the substrate binding sites and a site important for catalysis are not conserved, CG4592 is not included in the model.